Regulated entity: SNRPN
Type: protein
Organism: Homo sapiens
Identifier: P63162
Protein name: Small nuclear ribonucleoprotein-associated protein N

Curated causal relations that act on it:
PPM1G (Protein phosphatase 1G) stabilizes SNRPN by dephosphorylation.
  Evidence (PMID 17984321; Homo sapiens): Dephosphorylation of survival motor neurons (SMN) by PPM1G and PP2Cgamma governs Cajal body localization and stability of the SMN complex. This indicates that the catalytic activity of PPM1G promotes accumulation of the SMN complex in CBs and suggests that PPM1G is a major determinant of the SMN-complex localization in the nucleus.

MIB1 (E3 ubiquitin-protein ligase MIB1) destabilizes SNRPN by ubiquitination.
  Evidence (PMID 23615451; Homo sapiens): These data indicate that Mib1 reduces SMN protein stability by targeting it for degradation by the proteasome and represents a new modifier of the SMA phenotype. Through this study, we provide evidence that the E3 ligase Mib1 ubiquitinates and catalyzes SMN protein degradation.

TDRD3 (Tudor domain-containing protein 3) acts, with unknown effect, on SNRPN by binding.
  Evidence (PMID 15955813; in vitro): the TDRD3 GST-Tudor protein interacted strongly with methylated SmB/B′ and SmD but not with SmE. These results suggest that the Tudor domains of SMN and SPF30 likely interact with assembled snRNPs, whereas the Tudor domain of TDRD3 might bind unassembled methylated Sm proteins.